71-hydroxychlorophyll a2 (cpd46496) in ModelSEED biochemistry

formula C55H70MgN4O6, charge 0, mass 906.478; SMILES C=CC1=C(CO)C2=Cc3c(C=C)c(C)c4[n]3[Mg][n]3c(c(C)c5c3=C(C3=NC(=C4)[C@@H](C)[C@@H]3CCC(=O)OC/C=C(\C)CCC[C@H](C)CCC[C@H](C)CCCC(C)C)C(C(=O)OC)C5=O)=CC1=N2; InChIKey ITDWWARAMPXGIE-MKSFNABCSA-N

MetaCyc CPD-22997

Formed in:
- H2O + 2 Oxidized-ferredoxins + 3,8-divinyl chlorophyll a <=> 2 H+ + 2 Reduced-ferredoxins + 71-hydroxychlorophyll a2 (rxn59484)
Consumed in:
- NAD-P-OR-NOP + 71-hydroxychlorophyll a2 <=> H+ + NADH-P-OR-NOP + chlorophyll b2 (rxn57740)